Organisms with evidence: not recorded in this copy
Source: MetaCyc

Steps:
1. 3 S0 + 3 H2O => sulfite + 2 hydrogen sulfide + 2 H+
   no enzyme is linked to this step in the database

The pathway described above is: sulfur disproportionation I (anaerobic)

Identifier: P203-PWY
Pathway class: Other; Sulfur Disproportionation
Expected taxonomic range: Bacteria
